Organism: Bos taurus
Type: enzyme
General function: Involved in calcium ion binding
Specific function: Cadherins are calcium-dependent cell adhesion proteins.

Associated metabolites
Calcium

Protein: CDH1 protein (gene CDH1, UniProt A6QLC4, BMDBP02757)